1-(4-chlorobenzoyl)-5-methoxy-1H-indole-3-acetic acid morpholineamide
Ovis aries, Comparative Toxicogenomics Database, MeSH C558917

Interactions in context:
- 1-(4-chlorobenzoyl)-5-methoxy-1H-indole-3-acetic acid morpholineamide binds to and results in increased activity of CNR2 protein (PMID 21109016)
- [1-(4-chlorobenzoyl)-5-methoxy-1H-indole-3-acetic acid morpholineamide binds to and results in increased activity of CNR2 protein] which results in decreased abundance of Progesterone (PMID 21109016)
- [1-(4-chlorobenzoyl)-5-methoxy-1H-indole-3-acetic acid morpholineamide binds to and results in increased activity of CNR2 protein] which results in decreased expression of LHCGR mRNA (PMID 21109016)
- [1-(4-chlorobenzoyl)-5-methoxy-1H-indole-3-acetic acid morpholineamide binds to and results in increased activity of CNR2 protein] which results in decreased expression of LHCGR protein (PMID 21109016)
